TMEM186: innate immunity interactions
Curated in InnateDB. Organism: Homo sapiens.

ZDHHC7 interacts with TMEM186 (physical association). anti tag coimmunoprecipitation, epithelial cell, embryonic kidney cell line, PMID 26186194